Regulon: RbsR regulon
Organism: Psychromonas sp. CNPT3
Source: RegPrecise 3
Regulator type: Transcription factor
Regulation mode: repressor
Size: 6 genes in 1 operons
Method: comparative genomics reconstruction; positions are relative to the first gene's start codon
Biological process: Ribose utilization
Effector: Ribose
Regulator family: LacI
Regulator locus tag: PCNPT3_07093
Regulog: RbsR - Psychromonadaceae/Aeromonadales

Regulated operons:
Operon rbsD-rbsA-rbsC-rbsB-rbsK-rbsR
  Sites: TTATCGAAACGTTTGCGCAA at -94 (score 5.7); TTGCGCAAACGTTTCGATGG at -82 (score 5.6)
  rbsD (PCNPT3_07068): D-ribose pyranase (D-ribose mutarotase) (EC 5.5.1.n1)
  rbsA (PCNPT3_07073): Ribose ABC transport system, ATP-binding protein RbsA (TC 3.A.1.2.1)
  rbsC (PCNPT3_07078): Ribose ABC transport system, permease protein RbsC (TC 3.A.1.2.1)
  rbsB (PCNPT3_07083): Ribose ABC transport system, periplasmic ribose-binding protein RbsB (TC 3.A.1.2.1)
  rbsK (PCNPT3_07088): Ribokinase (EC 2.7.1.15)
  rbsR (PCNPT3_07093): Transcriptional repressor of ribose utilization, LacI family
